MNXR136161: penicillin acylase

Reaction: 6-aminopenicillanate + formate = penam + H2O
Not balanced or not checked.
Compounds:
- 6-aminopenicillanate (MNXM2495; chebi:57869), C8H12N2O3S, charge 0, SMILES CC1(C)S[C@@H]2[C@H]([NH3+])C(=O)N2[C@H]1C(=O)[O-]
- formate (MNXM39; chebi:15740), CHO2, charge -1, SMILES [H]C(=O)[O-]
- penam (MNXM73074; chebi:35991), C5H7NOS, charge 0, SMILES O=C1C[C@H]2SCCN12
- H2O (WATER; mnx:WATER), H2O, charge 0, SMILES [H]O[H]
EC numbers: 3.5.1.11 (penicillin amidase)

The same reaction in each source database:
- ModelSEED rxn10063 (penicillin acylase; PENCAC): H2O + H+ + Penam = Formate + 6-Aminopenicillanate
